[Thyroglobulin]-3,5-diiodo-L-tyrosine + [Thyroglobulin]-3-iodo-L-tyrosine + Hydrogen peroxide <=> Thyroglobulin triiodothyronine + Thyroglobulin dehydroalanine + 2 H2O
KEGG reaction R08522

Equation:
[Thyroglobulin]-3,5-diiodo-L-tyrosine + [Thyroglobulin]-3-iodo-L-tyrosine + Hydrogen peroxide <=> Thyroglobulin triiodothyronine + Thyroglobulin dehydroalanine + 2 H2O

Compounds:
  H2O (C00001, H2O)
  Hydrogen peroxide (C00027, H2O2)
  Thyroglobulin triiodothyronine (C16730, C16H11I3N2O4R2)
  [Thyroglobulin]-3,5-diiodo-L-tyrosine (C16731, C10H8I2N2O3R2)
  [Thyroglobulin]-3-iodo-L-tyrosine (C16732, C10H9IN2O3R2)
  Thyroglobulin dehydroalanine (C16734, C4H4N2O2R2)

Substrate-product pairs:
  Thyroglobulin triiodothyronine / [Thyroglobulin]-3,5-diiodo-L-tyrosine (RC00878)
  [Thyroglobulin]-3-iodo-L-tyrosine / Thyroglobulin dehydroalanine (RC02138)

Enzymes:
  iodide peroxidase (EC 1.11.1.8)

Comment:
  thyroid peroxidase, TPO
  following after R08520 and R08521

Cross-references:
  RHEA: 48971
